MNXR186343: mannan endo-1,4-beta-mannosidase

Reaction: a beta-(1,4)-mannan oligosaccharide + H2O = 2 Short-Mannan
Not balanced or not checked.
Compounds:
- a beta-(1,4)-mannan oligosaccharide (MNXM1102100; metacycM:Short-Mannan), C24H40O21*2, charge 0, SMILES [*]O[C@@H]1O[C@H](CO)[C@@H](O[C@@H]2O[C@H](CO)[C@@H](O[C@@H]3O[C@H](CO)[C@@H](O[C@@H]4O[C@H](CO)[C@@H](O[*])[C@H](O)[C@@H]4O)[C@H](O)[C@@H]3O)[C@H](O)[C@@H]2O)[C@H](O)[C@@H]1O
- H2O (WATER; mnx:WATER), H2O, charge 0, SMILES [H]O[H]
- Short-Mannan (MNXM1102101; seedM:cpd28174), C24H40O21*2, charge 0, SMILES [*]O[C@@H]1O[C@H](CO)[C@@H](O[C@@H]2O[C@H](CO)[C@@H](O[C@@H]3O[C@H](CO)[C@@H](O[C@@H]4O[C@H](CO)[C@@H](O[*])[C@H](O)[C@@H]4O)[C@H](O)[C@@H]3O)[C@H](O)[C@@H]2O)[C@H](O)[C@@H]1O
EC numbers: 3.2.1.78 (mannan endo-1,4-beta-mannosidase)

The same reaction in each source database:
- ModelSEED rxn45514: H2O + Mannan = 2 Short-Mannan
